Propanoate metabolism
KEGG reference pathway map00640
Class: Metabolism > Carbohydrate metabolism

Malonate semialdehyde pathway, propanoyl-CoA => acetyl-CoA (module M00013)
(1) Propanoyl-CoA <=> Propenoyl-CoA. Reaction R04432: Electron-transferring flavoprotein + Propanoyl-CoA <=> Reduced electron-transferring flavoprotein + Propenoyl-CoA [EC 1.3.8.1]. Catalysed by butyryl-CoA dehydrogenase (ACADS, bcd, K00248). Genes: human ACADS. Alternatively: Reaction R12356: Propanoyl-CoA + Oxygen <=> Propenoyl-CoA + Hydrogen peroxide [EC 1.3.3.6]. Catalysed by acyl-CoA oxidase (ACOX1_3, POX1, K00232). Genes: human ACOX1, ACOX3; budding yeast POX1; Arabidopsis ACX3, ACX6, ACX5, AT3G06690, ACX4, ACX1, ACX2.
(2) Propenoyl-CoA <=> 3-Hydroxypropionyl-CoA. Reaction R03045: 3-Hydroxypropionyl-CoA <=> Propenoyl-CoA + H2O [EC 4.2.1.116, 4.2.1.17, 4.2.1.-]. Catalysed by enoyl-CoA hydratase (paaF, echA, K01692); 3-hydroxyacyl-CoA dehydrogenase / enoyl-CoA hydratase / 3-hydroxybutyryl-CoA epimerase (fadJ, K01782); 3-hydroxyacyl-CoA dehydrogenase / enoyl-CoA hydratase / 3-hydroxybutyryl-CoA epimerase / enoyl-CoA isomerase (fadB, K01825); enoyl-CoA hydratase (ECHS1, K07511); enoyl-CoA hydratase / 3-hydroxyacyl-CoA dehydrogenase / 3,2-trans-enoyl-CoA isomerase (EHHADH, K07514); enoyl-CoA hydratase / long-chain 3-hydroxyacyl-CoA dehydrogenase (HADHA, K07515); multifunctional beta-oxidation protein (FOX2, K14729). Genes: human ECHS1, EHHADH, HADHA; budding yeast FOX2; Arabidopsis ECHIA; E. coli paaF, fadJ, fadB.
(3) 3-Hydroxypropionyl-CoA => 3-Hydroxypropanoate. Reaction R03158: 3-Hydroxypropanoate + CoA <=> 3-Hydroxypropionyl-CoA + H2O [EC 3.1.2.4]. Catalysed by 3-hydroxyisobutyryl-CoA hydrolase (HIBCH, K05605). Genes: human HIBCH; budding yeast EHD3; Arabidopsis AT1G06550, AT2G30650, AT2G30660, AT3G24360, AT3G60510, AT4G13360, AT4G31810, CHY1.
(4) 3-Hydroxypropanoate <=> 3-Oxopropanoate. Reaction R01608: 3-Hydroxypropanoate + NAD+ <=> 3-Oxopropanoate + NADH + H+ [EC 1.1.1.59]. Catalysed by 3-hydroxyisobutyrate/3-hydroxypropionate dehydrogenase (HPD1, K23146). Genes: Arabidopsis AT4G20930.
(5) 3-Oxopropanoate => Acetyl-CoA. Reaction R00705: 3-Oxopropanoate + CoA + NAD+ <=> Acetyl-CoA + CO2 + NADH + H+ [EC 1.2.1.18, 1.2.1.27]. Catalysed by malonate-semialdehyde dehydrogenase (acetylating) / methylmalonate-semialdehyde dehydrogenase (mmsA, iolA, K00140). Genes: human ALDH6A1; Arabidopsis ALDH6B2. Alternatively: Reaction R00706: 3-Oxopropanoate + CoA + NADP+ <=> Acetyl-CoA + CO2 + NADPH + H+ [EC 1.2.1.18]. Catalysed by malonate-semialdehyde dehydrogenase (acetylating) / methylmalonate-semialdehyde dehydrogenase (mmsA, iolA, K00140). Genes: human ALDH6A1; Arabidopsis ALDH6B2.

Propanoyl-CoA metabolism, propanoyl-CoA => succinyl-CoA (module M00741)
(1) Propanoyl-CoA => (S)-Methylmalonyl-CoA. Reaction R01859: ATP + Propanoyl-CoA + HCO3- <=> ADP + Orthophosphate + (S)-Methylmalonyl-CoA [EC 6.4.1.3]. Catalysed by acetyl-CoA/propionyl-CoA carboxylase (K01964); propionyl-CoA carboxylase alpha subunit (PCCA, pccA, K01965); propionyl-CoA carboxylase beta subunit (PCCB, pccB, K01966); acetyl-CoA/propionyl-CoA/long-chain acyl-CoA carboxylase, biotin carboxylase, biotin carboxyl carrier protein (bccA, pccA, K11263); acetyl-CoA/propionyl-CoA carboxylase (K15036); biotin carboxyl carrier protein (K15037); acetyl-CoA/propionyl-CoA carboxylase carboxyl transferase subunit (accD6, K18472); acetyl-CoA/propionyl-CoA carboxylase carboxyl transferase subunit (pccB, K19312); acetyl-CoA/propionyl-CoA carboxylase, PccX subunit (pccX, K22568); propionyl-CoA/long-chain acyl-CoA carboxylase carboxyl transferase subunit (accD5, K27094); acyl-CoA carboxylase epsilon subunit (accE5, accE, K27095). Genes: human PCCA, PCCB.
(2) (S)-Methylmalonyl-CoA <=> (R)-Methylmalonyl-CoA. Reaction R02765: (R)-Methylmalonyl-CoA <=> (S)-Methylmalonyl-CoA [EC 5.1.99.1]. Catalysed by methylmalonyl-CoA/ethylmalonyl-CoA epimerase (MCEE, epi, K05606). Genes: human MCEE.
(3) Reaction R00833: (R)-Methylmalonyl-CoA <=> Succinyl-CoA [EC 5.4.99.2]. Catalysed by methylmalonyl-CoA mutase (MUT, K01847); methylmalonyl-CoA mutase, N-terminal domain (mcmA1, K01848); methylmalonyl-CoA mutase, C-terminal domain (mcmA2, K01849). Genes: human MMUT; E. coli scpA.

Methylcitrate cycle (module M00982)
(1) Oxaloacetate + Propanoyl-CoA <=> 2-Methylcitrate. Reaction R00931: 2-Methylcitrate + CoA <=> Propanoyl-CoA + Oxaloacetate + H2O [EC 2.3.3.5]. Catalysed by 2-methylcitrate synthase (prpC, K01659); 2-methylcitrate synthase (MCSA, K27797). Genes: E. coli prpC.
(2) 2-Methylcitrate => 2-Methyl-trans-aconitate. Reaction R11263: 2-Methylcitrate <=> 2-Methyl-trans-aconitate + H2O [EC 4.2.1.117]. Catalysed by 2-methylcitrate dehydratase (2-methyl-trans-aconitate forming) (acnD, K20455).
(3) Reaction R11264: 2-Methyl-trans-aconitate <=> (Z)-But-2-ene-1,2,3-tricarboxylate [EC 5.3.3.-]. Catalysed by 2-methylaconitate isomerase (prpF, K09788).
Alternative to steps 2-3: 2-Methylcitrate => (Z)-But-2-ene-1,2,3-tricarboxylate. Reaction R04424: 2-Methylcitrate <=> (Z)-But-2-ene-1,2,3-tricarboxylate + H2O [EC 4.2.1.79]. Catalysed by 2-methylcitrate dehydratase (prpD, K01720). Genes: budding yeast PDH1; E. coli prpD.
(4) (Z)-But-2-ene-1,2,3-tricarboxylate <=> (2S,3R)-3-Hydroxybutane-1,2,3-tricarboxylate. Reaction R04425: (2S,3R)-3-Hydroxybutane-1,2,3-tricarboxylate <=> (Z)-But-2-ene-1,2,3-tricarboxylate + H2O [EC 4.2.1.99]. Catalysed by aconitate hydratase 2 / 2-methylisocitrate dehydratase (acnB, K01682); aconitate hydratase A / 2-methylisocitrate dehydratase (acnA, K27802). Genes: E. coli acnB, acnA.
(5) (2S,3R)-3-Hydroxybutane-1,2,3-tricarboxylate <=> Succinate. Reaction R00409: (2S,3R)-3-Hydroxybutane-1,2,3-tricarboxylate <=> Pyruvate + Succinate [EC 4.1.3.30]. Catalysed by isocitrate/methylisocitrate lyase (ICL, aceA, K01637); methylisocitrate lyase (prpB, K03417). Genes: budding yeast ICL1, ICL2; Arabidopsis ICL; E. coli aceA, prpB.
(6) Succinate => Fumarate. Reaction R02164: Quinone + Succinate <=> Hydroquinone + Fumarate [EC 1.3.5.1]. Catalysed by succinate dehydrogenase flavoprotein subunit (sdhA, frdA, K00239); succinate dehydrogenase iron-sulfur subunit (sdhB, frdB, K00240); succinate dehydrogenase cytochrome b subunit (sdhC, frdC, K00241); succinate dehydrogenase membrane anchor subunit (sdhD, frdD, K00242); succinate dehydrogenase flavoprotein subunit (frdA, K00244); succinate dehydrogenase iron-sulfur subunit (frdB, K00245); succinate dehydrogenase subunit C (frdC, K00246); succinate dehydrogenase subunit D (frdD, K00247); succinate dehydrogenase subunit D (sdhD, frdD, K18859); succinate dehydrogenase subunit D (sdhD, frdD, K18860). Genes: E. coli sdhA, sdhB, sdhC, sdhD, frdA, frdB, frdC, frdD.
(7) Fumarate => (S)-Malate. Reaction R01082: (S)-Malate <=> Fumarate + H2O [EC 4.2.1.2]. Catalysed by fumarate hydratase, class I (fumA, fumB, K01676); fumarate hydratase subunit alpha (fumA, K01677); fumarate hydratase subunit beta (fumB, K01678); fumarate hydratase, class II (fumC, FH, K01679). Genes: human FH; budding yeast FUM1; Arabidopsis FUM1, FUM2; E. coli fumA, fumB, fumC.
(8) (S)-Malate => Oxaloacetate. Reaction R00342: (S)-Malate + NAD+ <=> Oxaloacetate + NADH + H+ [EC 1.1.1.299, 1.1.1.37]. Catalysed by malate dehydrogenase (mdh, K00024). Genes: E. coli mdh. Alternatively: Reaction R00361: (S)-Malate + Quinone <=> Oxaloacetate + Hydroquinone [EC 1.1.5.4]. Catalysed by malate dehydrogenase (quinone) (mqo, K00116). Genes: E. coli mqo.

Dimethylsulfoniopropionate (DMSP) degradation, cleavage pathway, DMSP => acetyl-CoA (module M00991)
(1) S,S-Dimethyl-beta-propiothetin => Dimethyl sulfide + 3-Hydroxypropanoate. Reaction R13452: S,S-Dimethyl-beta-propiothetin + H2O <=> Dimethyl sulfide + 3-Hydroxypropanoate. Catalysed by DMSP lyase (dddD, K28073).
(2) Reaction R13457: 3-Hydroxypropanoate <=> 3-Oxopropanoate. Catalysed by 3-hydroxypropionate dehydrogenase (dddA, K28060); 3-hydroxypropionate dehydrogenase (dddB, K28061).
(3) 3-Oxopropanoate => Acetyl-CoA. Reaction R00705 (mmsA), as in step 5 of module M00013. Alternatively: Reaction R00706 (mmsA), as in step 5 of module M00013.

Further reactions
Propanoyl-CoA <=> Propionyladenylate. Reaction R00926: Propionyladenylate + CoA <=> AMP + Propanoyl-CoA [EC 6.2.1.1, 6.2.1.17]. Catalysed by acetyl-CoA synthetase (ACSS1_2, acs, K01895); propionyl-CoA synthetase (ACSS3, prpE, K01908). Genes: human ACSS2, ACSS1, ACSS3; budding yeast ACS1, ACS2; Arabidopsis ACS; E. coli acs, prpE.
Propionyladenylate <=> Propanoate. Reaction R01354: ATP + Propanoate <=> Diphosphate + Propionyladenylate [EC 6.2.1.1, 6.2.1.17]. Catalysed by acetyl-CoA synthetase (ACSS1_2, acs, K01895); propionyl-CoA synthetase (ACSS3, prpE, K01908). Genes: human ACSS2, ACSS1, ACSS3; budding yeast ACS1, ACS2; Arabidopsis ACS; E. coli acs, prpE.
Propanoate <=> Propanoyl-CoA. Reaction R00920: ATP + Propanoate + CoA <=> ADP + Orthophosphate + Propanoyl-CoA [EC 6.2.1.13]. Catalysed by acetate---CoA ligase (ADP-forming) subunit alpha (acdA, K01905); acetate---CoA ligase (ADP-forming) subunit beta (acdB, K22224); acetate---CoA ligase (ADP-forming) (acdAB, K24012).
Propanoyl-CoA => 2-Oxobutanoate. Reaction R01199: 2 Oxidized ferredoxin + 2-Oxobutanoate + CoA <=> 2 Reduced ferredoxin + Propanoyl-CoA + CO2 + 2 H+ [EC 1.2.7.1]. Catalysed by pyruvate ferredoxin oxidoreductase alpha subunit (porA, K00169); pyruvate ferredoxin oxidoreductase beta subunit (porB, K00170); pyruvate ferredoxin oxidoreductase delta subunit (porD, K00171); pyruvate ferredoxin oxidoreductase gamma subunit (porC, porG, K00172); 2-oxoisovalerate/pyruvate ferredoxin oxidoreductase gamma subunit (vorG, porG, K00189).
Links 2-Oxobutanoate and Propanoyl phosphate. Reaction R00993: 2-Oxobutanoate + Orthophosphate + Oxygen <=> Propanoyl phosphate + CO2 + Hydrogen peroxide [EC 1.2.3.-].
Propanoyl phosphate <=> Propanoyl-CoA. Reaction R00921: Propanoyl-CoA + Orthophosphate <=> Propanoyl phosphate + CoA [EC 2.3.1.222, 2.3.1.8]. Catalysed by phosphate acetyltransferase (pta, K00625); phosphate acetyltransferase (pta, K13788); phosphate propanoyltransferase (pduL, K13923); putative phosphotransacetylase (K15024). Genes: E. coli pta.
Propanoyl-CoA => Succinyl-CoA. Reaction R11773: Propanoyl-CoA + Succinate <=> Succinyl-CoA + Propanoate [EC 2.8.3.27, 2.8.3.-]. Catalysed by propionyl-CoA:succinyl-CoA transferase (scpC, K22214). Genes: E. coli scpC.
2-Oxobutanoate <=> Propanoyl-CoA. Reaction R06987: 2-Oxobutanoate + CoA <=> Propanoyl-CoA + Formate [EC 2.3.1.54]. Catalysed by formate C-acetyltransferase (pflD, K00656). Genes: E. coli pflB, tdcE.
Thiamin diphosphate + 2-Oxobutanoate => 2-(alpha-Hydroxypropyl)thiamine diphosphate. Reaction R10996: 2-Oxobutanoate + Thiamin diphosphate <=> 2-(alpha-Hydroxypropyl)thiamine diphosphate + CO2 [EC 1.2.4.4]. Catalysed by 2-oxoisovalerate dehydrogenase E1 component subunit alpha (BCKDHA, bkdA1, K00166); 2-oxoisovalerate dehydrogenase E1 component subunit beta (BCKDHB, bkdA2, K00167); 2-oxoisovalerate dehydrogenase E1 component (bkdA, K11381). Genes: human BCKDHA, BCKDHB; Arabidopsis AT1G21400, AT5G09300, AT5G34780, BCDH_BETA1, DIN4.
Reaction R10997: 2-(alpha-Hydroxypropyl)thiamine diphosphate + Enzyme N6-(lipoyl)lysine <=> Enzyme N6-(S-propyldihydrolipoyl)lysine + Thiamin diphosphate [EC 1.2.4.4]. Catalysed by 2-oxoisovalerate dehydrogenase E1 component subunit alpha (BCKDHA, bkdA1, K00166); 2-oxoisovalerate dehydrogenase E1 component subunit beta (BCKDHB, bkdA2, K00167); 2-oxoisovalerate dehydrogenase E1 component (bkdA, K11381). Genes: human BCKDHA, BCKDHB; Arabidopsis AT1G21400, AT5G09300, AT5G34780, BCDH_BETA1, DIN4.
Enzyme N6-(S-propyldihydrolipoyl)lysine => Enzyme N6-(dihydrolipoyl)lysine + Propanoyl-CoA. Reaction R10998: Propanoyl-CoA + Enzyme N6-(dihydrolipoyl)lysine <=> CoA + Enzyme N6-(S-propyldihydrolipoyl)lysine [EC 2.3.1.168]. Catalysed by 2-oxoisovalerate dehydrogenase E2 component (dihydrolipoyl transacylase) (DBT, bkdB, K09699). Genes: human DBT; Arabidopsis BCE2.
Enzyme N6-(dihydrolipoyl)lysine => Enzyme N6-(lipoyl)lysine. Reaction R07618: Enzyme N6-(dihydrolipoyl)lysine + NAD+ <=> Enzyme N6-(lipoyl)lysine + NADH + H+ [EC 1.8.1.4]. Catalysed by dihydrolipoyl dehydrogenase (DLD, lpd, K00382). Genes: human DLD; budding yeast LPD1; Arabidopsis mtLPD1, LPD1, mtLPD2, AT4G16155; E. coli lpd.
Propanoate <=> Propanoyl-CoA. Reaction R00928: Acetyl-CoA + Propanoate <=> Acetate + Propanoyl-CoA [EC 2.8.3.1]. Catalysed by propionate CoA-transferase (pct, K01026).
Propanoate <=> Propanoyl phosphate. Reaction R01353: ATP + Propanoate <=> ADP + Propanoyl phosphate [EC 2.7.2.1, 2.7.2.15]. Catalysed by acetate kinase (ackA, K00925); propionate kinase (tdcD, K00932); propionate kinase (pduW, K19697). Genes: E. coli ackA, tdcD.
Propanoate => Acrylic acid. Reaction R13136: Propanoate + NAD+ <=> Acrylic acid + NADH + H+ [EC 1.3.1.125]. Catalysed by acrylate reductase (ard, K26355).
Propenoyl-CoA => Propanoyl-CoA. Reaction R00919: Propanoyl-CoA + NADP+ <=> Propenoyl-CoA + NADPH + H+ [EC 1.3.1.84, 1.3.1.-]. Catalysed by acrylyl-CoA reductase (NADPH) (acuI, K19745). Genes: E. coli yhdH.
Propenoyl-CoA => beta-Alanyl-CoA. Reaction R03046: beta-Alanyl-CoA <=> Propenoyl-CoA + Ammonia [EC 4.3.1.6]. Enzyme: beta-alanyl-CoA ammonia-lyase.
Propenoyl-CoA => Propanoyl-CoA. Reaction R10161: Propanoyl-CoA + NAD+ <=> Propenoyl-CoA + NADH + H+ [EC 1.3.1.95]. Catalysed by acrylyl-CoA reductase (NADH) (acrC, K20143).
Links 3-Hydroxypropionyl-CoA and 3-Oxopropionyl-CoA. Reaction R04919: 3-Hydroxypropionyl-CoA + NADP+ <=> 3-Oxopropionyl-CoA + NADPH + H+ [EC 1.1.1.-].
3-Oxopropanoate <=> beta-Alanine. Reaction R00907: L-Alanine + 3-Oxopropanoate <=> Pyruvate + beta-Alanine [EC 2.6.1.18]. Catalysed by beta-alanine--pyruvate transaminase (K00822).
beta-Alanine <=> 3-Oxopropanoate. Reaction R00908: beta-Alanine + 2-Oxoglutarate <=> 3-Oxopropanoate + L-Glutamate [EC 2.6.1.120, 2.6.1.19, 2.6.1.55]. Catalysed by 4-aminobutyrate aminotransferase (puuE, K00823); 4-aminobutyrate aminotransferase / (S)-3-amino-2-methylpropionate transaminase / 5-aminovalerate transaminase (gabT, K07250); 4-aminobutyrate aminotransferase / (S)-3-amino-2-methylpropionate transaminase (ABAT, K13524); beta-alanine---2-oxoglutarate transaminase (pydD, K25571). Genes: human ABAT; budding yeast UGA1; E. coli puuE, gabT.
Reaction R00914: beta-Alanine <=> beta-Alanyl-CoA [EC 2.8.3.-].
Acetyl-CoA => Malonyl-CoA. Reaction R00742: ATP + Acetyl-CoA + HCO3- <=> ADP + Orthophosphate + Malonyl-CoA [EC 6.4.1.2]. Catalysed by acetyl-CoA carboxylase / biotin carboxylase 2 (ACACB, K01946); acetyl-CoA carboxylase, biotin carboxylase subunit (accC, K01961); acetyl-CoA carboxylase carboxyl transferase subunit alpha (accA, K01962); acetyl-CoA carboxylase carboxyl transferase subunit beta (accD, K01963); acetyl-CoA/propionyl-CoA carboxylase (K01964); acetyl-CoA carboxylase biotin carboxyl carrier protein (accB, bccP, K02160); acetyl-CoA carboxylase / biotin carboxylase 1 (ACACA, K11262); acetyl-CoA/propionyl-CoA/long-chain acyl-CoA carboxylase, biotin carboxylase, biotin carboxyl carrier protein (bccA, pccA, K11263); acetyl-CoA/propionyl-CoA carboxylase (K15036); biotin carboxyl carrier protein (K15037); acetyl-CoA/propionyl-CoA carboxylase carboxyl transferase subunit (accD6, K18472); acetyl-CoA/propionyl-CoA carboxylase carboxyl transferase subunit (pccB, K19312); acetyl-CoA/propionyl-CoA carboxylase, PccX subunit (pccX, K22568). Genes: human ACACB, ACACA; budding yeast HFA1, ACC1; Arabidopsis CAC2, CAC3, accD, BCCP2, CAC1, ACC1, ACC2; E. coli accC, accA, accD, accB.
Malonyl-CoA => Acetyl-CoA. Reaction R00233: Malonyl-CoA <=> Acetyl-CoA + CO2 [EC 4.1.1.9]. Catalysed by malonyl-CoA decarboxylase (MLYCD, K01578). Genes: human MLYCD; Arabidopsis AT4G04320.
Malonyl-CoA <=> Acetyl-CoA. Reaction R00353: Malonyl-CoA + Pyruvate <=> Acetyl-CoA + Oxaloacetate [EC 2.1.3.1]. Catalysed by methylmalonyl-CoA carboxyltransferase 5S subunit (K03416); methylmalonyl-CoA carboxyltransferase 12S subunit (K17489); methylmalonyl-CoA carboxyltransferase 1.3S subunit (K17490).
Malonyl-CoA => 3-Oxopropanoate. Reaction R00740: 3-Oxopropanoate + CoA + NADP+ <=> Malonyl-CoA + NADPH + H+ [EC 1.2.1.75]. Catalysed by malonyl-CoA reductase / 3-hydroxypropionate dehydrogenase (NADP+) (mcr, K14468).
Links Malonyl-CoA and 3-Oxopropionyl-CoA. Reaction R00744: Malonyl-CoA + NADPH + H+ <=> 3-Oxopropionyl-CoA + NADP+ + H2O.
(S)-Methylmalonyl-CoA => Propanoyl-CoA. Reaction R00923: (S)-Methylmalonyl-CoA <=> Propanoyl-CoA + CO2 [EC 4.1.1.-]. Catalysed by methylmalonyl-CoA decarboxylase (scpB, mmcD, K11264); ethylmalonyl-CoA/methylmalonyl-CoA decarboxylase (ECHDC1, K18426). Genes: human ECHDC1; E. coli scpB.
(S)-Methylmalonyl-CoA <=> Propanoyl-CoA. Reaction R00930: (S)-Methylmalonyl-CoA + Pyruvate <=> Propanoyl-CoA + Oxaloacetate [EC 2.1.3.1]. Catalysed by methylmalonyl-CoA carboxyltransferase 5S subunit (K03416).
(S)-Methylmalonyl-CoA => Methylmalonate. Reaction R02764: (S)-Methylmalonyl-CoA + H2O <=> Methylmalonate + CoA [EC 3.1.2.17]. Enzyme: (S)-methylmalonyl-CoA hydrolase.
Reaction R03872: Methylmalonate <=> (S)-Methylmalonate semialdehyde.
(S)-Methylmalonate semialdehyde => Propanoyl-CoA. Reaction R00935: (S)-Methylmalonate semialdehyde + CoA + NAD+ <=> Propanoyl-CoA + CO2 + NADH + H+ [EC 1.2.1.27]. Catalysed by malonate-semialdehyde dehydrogenase (acetylating) / methylmalonate-semialdehyde dehydrogenase (mmsA, iolA, K00140). Genes: human ALDH6A1; Arabidopsis ALDH6B2.
(S)-Methylmalonate semialdehyde => (R)-Methylmalonyl-CoA. Reaction R03381: (S)-Methylmalonate semialdehyde + CoA + NAD+ <=> (R)-Methylmalonyl-CoA + NADH + H+ [EC 1.2.1.-].
Succinate <=> Succinyl-CoA. Reaction R00405: ATP + Succinate + CoA <=> ADP + Orthophosphate + Succinyl-CoA [EC 6.2.1.5]. Catalysed by succinyl-CoA synthetase alpha subunit (sucD, K01902); succinyl-CoA synthetase beta subunit (sucC, K01903). Genes: E. coli sucD, sucC.
Succinate <=> Succinyl-CoA. Reaction R00432: GTP + Succinate + CoA <=> GDP + Orthophosphate + Succinyl-CoA [EC 6.2.1.4]. Catalysed by succinyl-CoA synthetase alpha subunit (LSC1, K01899); succinyl-CoA synthetase beta subunit (LSC2, K01900). Genes: human SUCLG1, SUCLG2, SUCLA2; budding yeast LSC1, LSC2; Arabidopsis AT5G08300, AT5G23250, AT2G20420.
2-Hydroxybutanoic acid <=> 2-Oxobutanoate. Reaction R01000: 2-Hydroxybutanoic acid + NAD+ <=> 2-Oxobutanoate + NADH + H+ [EC 1.1.1.27]. Catalysed by L-lactate dehydrogenase (LDH, ldh, K00016). Genes: human LDHAL6A, LDHA, LDHB, LDHC, LDHAL6B; Arabidopsis AT4G17260.
Glycerone phosphate => Methylglyoxal. Reaction R01016: Glycerone phosphate <=> Methylglyoxal + Orthophosphate [EC 4.2.3.3]. Catalysed by methylglyoxal synthase (mgsA, K01734). Genes: E. coli mgsA.
Methylglyoxal => Hydroxyacetone. Reaction R02528: Methylglyoxal + NADPH + H+ <=> Hydroxyacetone + NADP+ [EC 1.1.1.-]. Catalysed by NADP-dependent alcohol dehydrogenase (yqhD, K08325). Genes: E. coli yqhD.
Hydroxyacetone => Propane-1,2-diol. Reaction R10717: Propane-1,2-diol + NAD+ <=> Hydroxyacetone + NADH + H+ [EC 1.1.1.6]. Catalysed by glycerol dehydrogenase (gldA, K00005). Genes: E. coli gldA.
Propane-1,2-diol <=> (S)-Lactaldehyde. Reaction R02257: Propane-1,2-diol + NAD+ <=> (S)-Lactaldehyde + NADH + H+ [EC 1.1.1.77]. Catalysed by lactaldehyde reductase (fucO, K00048). Genes: E. coli fucO.
(S)-Lactaldehyde <=> Methylglyoxal. Reaction R02260: (S)-Lactaldehyde + NADP+ <=> Methylglyoxal + NADPH + H+ [EC 1.1.1.283, 1.2.1.49]. Catalysed by NADPH-dependent methylglyoxal reductase (GRE2, K17741); methylglyoxal/glyoxal reductase (yvgN, K23257). Genes: budding yeast GRE2.
Methylglyoxal => Hydroxyacetone. Reaction R10718: Methylglyoxal + NADH + H+ <=> Hydroxyacetone + NAD+ [EC 1.1.1.-]. Catalysed by methylglyoxal reductase (ydjG, K18471). Genes: E. coli ydjG.
(S)-Lactaldehyde <=> Methylglyoxal. Reaction R10715: (S)-Lactaldehyde + NAD+ <=> Methylglyoxal + NADH + H+ [EC 1.1.1.6]. Catalysed by glycerol dehydrogenase (gldA, K00005). Genes: E. coli gldA.
Propane-1,2-diol => Propanal. Reaction R02376: Propane-1,2-diol <=> Propanal + H2O [EC 4.2.1.28]. Catalysed by propanediol dehydratase large subunit (pduC, K01699); propanediol dehydratase medium subunit (pduD, K13919); propanediol dehydratase small subunit (pduE, K13920).
Propanal => Propane-1-ol. Reaction R02377: Propane-1-ol + NAD+ <=> Propanal + NADH + H+ [EC 1.1.1.202]. Catalysed by 1,3-propanediol dehydrogenase (dhaT, K00086); 1-propanol dehydrogenase (pduQ, K13921).
Propanal => Propanoyl-CoA. Reaction R09097: Propanal + NAD+ + CoA <=> Propanoyl-CoA + NADH + H+ [EC 1.2.1.87]. Catalysed by propionaldehyde dehydrogenase (pduP, K13922).
(S)-Lactate <=> Lactoyl-CoA. Reaction R01449: Lactoyl-CoA + Propanoate <=> (S)-Lactate + Propanoyl-CoA [EC 2.8.3.1]. Catalysed by propionate CoA-transferase (pct, K01026).
Lactoyl-CoA <=> Propenoyl-CoA. Reaction R02963: Lactoyl-CoA <=> Propenoyl-CoA + H2O [EC 4.2.1.54]. Catalysed by lactoyl-CoA dehydratase subunit alpha (lcdA, K20626); lactoyl-CoA dehydratase subunit beta (lcdB, K20627).
Propynoate => 3-Oxopropanoate. Reaction R01611: 3-Oxopropanoate <=> Propynoate + H2O [EC 4.2.1.27]. Enzyme: acetylenecarboxylate hydratase.

Modules
Malonate semialdehyde pathway, propanoyl-CoA => acetyl-CoA (M00013)
Propanoyl-CoA metabolism, propanoyl-CoA => succinyl-CoA (M00741)
Dimethylsulfoniopropionate (DMSP) degradation, cleavage pathway, DMSP => propionyl-CoA (M00993)
Dimethylsulfoniopropionate (DMSP) degradation, cleavage pathway, DMSP => acetyl-CoA (M00991)
Dimethylsulfoniopropionate (DMSP) degradation, cleavage pathway, DMSP => acrylate => acetyl-CoA (M00992)
Methylcitrate cycle (M00982)

Related pathways
Glycolysis / Gluconeogenesis (map00010)
Citrate cycle (TCA cycle) (map00020)
Glycine, serine and threonine metabolism (map00260)
Cysteine and methionine metabolism (map00270)
Valine, leucine and isoleucine degradation (map00280)
beta-Alanine metabolism (map00410)
Pyruvate metabolism (map00620)
C5-Branched dibasic acid metabolism (map00660)
Pantothenate and CoA biosynthesis (map00770)

Cross-references
GO: 0019541
